1D-1-guanidino-3-amino-1,3-dideoxy-scyllo-inositol:pyruvate aminotransferase
KEGG reaction R03502

Equation
1D-1-Guanidino-3-amino-1,3-dideoxy-scyllo-inositol + Pyruvate <=> 1D-1-Guanidino-1-deoxy-3-dehydro-scyllo-inositol + L-Alanine

Compounds
  Pyruvate (C00022, C3H4O3)
  L-Alanine (C00041, C3H7NO2)
  1D-1-Guanidino-3-amino-1,3-dideoxy-scyllo-inositol (C01298, C7H16N4O4)
  1D-1-Guanidino-1-deoxy-3-dehydro-scyllo-inositol (C04673, C7H13N3O5)

Substrate-product pairs
  Pyruvate / L-Alanine (RC00008)
  1D-1-Guanidino-3-amino-1,3-dideoxy-scyllo-inositol / 1D-1-Guanidino-1-deoxy-3-dehydro-scyllo-inositol (RC00781)

Pathways
  Streptomycin biosynthesis (map00521)
  Biosynthesis of secondary metabolites (map01110)

Enzymes
  1D-1-guanidino-3-amino-1,3-dideoxy-scyllo-inositol transaminase (EC 2.6.1.56)

Cross-references
  RHEA: 15500
